Methanopterin biosynthesis2 (SEED subsystem)

Functional roles, each with the reactions it catalyses.

GTP cyclohydrolase I (EC 3.5.4.16) type 1
  rxn00299: H2O + GTP => Formate + H+ + 7,8-Dihydroneopterin 3'-triphosphate
  rxn00302: H2O + GTP <=> Formamidopyrimidine nucleoside triphosphate
  rxn03174: 2,5-Diamino-6-(5'-triphosphoryl-3',4'-trihydroxy-2'-oxopentyl)- amino-4-oxopyrimidine => H2O + 7,8-Dihydroneopterin 3'-triphosphate
  rxn03419: H2O + Formamidopyrimidine nucleoside triphosphate <=> Formate + H+ + 2,5-Diaminopyrimidine nucleoside triphosphate
  rxn03421: 2,5-Diaminopyrimidine nucleoside triphosphate <=> 2,5-Diamino-6-(5'-triphosphoryl-3',4'-trihydroxy-2'-oxopentyl)- amino-4-oxopyrimidine
GTP cyclohydrolase I (EC 3.5.4.16) type 2
  rxn00299: H2O + GTP => Formate + H+ + 7,8-Dihydroneopterin 3'-triphosphate
  rxn00302: H2O + GTP <=> Formamidopyrimidine nucleoside triphosphate
  rxn03174: 2,5-Diamino-6-(5'-triphosphoryl-3',4'-trihydroxy-2'-oxopentyl)- amino-4-oxopyrimidine => H2O + 7,8-Dihydroneopterin 3'-triphosphate
  rxn03419: H2O + Formamidopyrimidine nucleoside triphosphate <=> Formate + H+ + 2,5-Diaminopyrimidine nucleoside triphosphate
  rxn03421: 2,5-Diaminopyrimidine nucleoside triphosphate <=> 2,5-Diamino-6-(5'-triphosphoryl-3',4'-trihydroxy-2'-oxopentyl)- amino-4-oxopyrimidine
6-pyruvoyl tetrahydrobiopterin synthase (EC 4.2.3.12)
  rxn02986: 7,8-Dihydroneopterin 3'-triphosphate <=> Triphosphate + 6-Pyruvoyltetrahydropterin
Dihydroneopterin aldolase (EC 4.1.2.25)
  rxn02504: Dihydroneopterin <=> Glycolaldehyde + 6-hydroxymethyl dihydropterin
2-amino-4-hydroxy-6-hydroxymethyldihydropteridine pyrophosphokinase (EC 2.7.6.3)
  rxn02503: ATP + 6-hydroxymethyl dihydropterin <=> AMP + H+ + 2-Amino-4-hydroxy-6-hydroxymethyl-7-8-dihydropteridinediphosphate

Class: Cofactors, Vitamins, Prosthetic Groups, Pigments > Folate and pterines